Glycogen degradation in Yersinia pestis (strain Pestoides F)

Class: Glycan degradation

Member: Glycogen debranching enzyme, gene glgX (YPDSF_3306), UniProt A4TQV1, EC 3.2.1.196
  Hydrolysis of (1->6)-alpha-D-glucosidic linkages to branches with degrees of polymerization of three or four glucose residues in limit dextrin.
  Function: Removes maltotriose and maltotetraose chains that are attached by 1,6-alpha-linkage to the limit dextrin main chain, generating a debranched limit dextrin.
  Evidence for the pathway: by sequence model
